# CNGA2
Organism: Homo sapiens
Identifier: Q16280
Protein name: Cyclic nucleotide-gated channel alpha-2

Regulation collected from pathway and interaction resources:
- CALM1 (Calmodulin-1) acts on CNGA2 [CellTalkDB, Fantom5, HPRD, iTALK; PMID 17032767, 12626507]
- Signalling regulators without a cited paper, each inhibits CNGA2: CALML6 [KEGG]
- Signalling regulators without a cited paper, each activates CNGA2: CAMP [Cui2007, Wang]

Intercellular roles and location: adhesion, cell adhesion, intracellular, ion channel, plasma membrane, receptor, transmembrane, transporter